abscisic acid biosynthesis

Organisms with evidence: Zea mays, Arabidopsis thaliana
Source: PlantCyc 17.0

Identifier: PWY-695
Pathway class: Abscisic Acid Biosynthesis
Linked pathways: violaxanthin -> violaxanthin, antheraxanthin and zeaxanthin interconversion; 2-cis-abscisate -> abscisic acid degradation to phaseic acid -> abscisic acid degradation by glucosylation
Expected taxonomic range: Embryophyta
References: PMID 15862093, 12692318

Summary:
Abscisic acid was initially thought to induce abscission of leaves. Now, however, abscission is known to be regulated by ethylene. Accumulation of ABA during seed development has been associated with maturation of the seed, development of desiccation tolerance and suppression of vivipary. Rapid increases of ABA has also been linked to water stress-induced closure of stomata. (Buchanan et al, Biochemistry and Molecular Biology of Plants).

Reactions in order:
1. 9'-cis-neoxanthin + dioxygen => 2-cis,4-trans-xanthoxin + (3S,5R,6R)-3,5-dihydroxy-6,7-didehydro-5,6-dihydro-12'-apo-β-caroten-12'-al (EC 1.13.11.51; RXN-698)
   enzyme: 9-cis-epoxycarotenoid dioxygenase [Arabidopsis thaliana], encoded by NCED9 (AT1G78390), NCED3 (AT3G14440), NCED2 (AT4G18350), NCED6 (AT3G24220); evidence: PMID 11532178
   enzyme: 9-cis-epoxycarotenoid dioxygenase 1, chloroplastic [Zea mays], encoded by Zm00001d033222; located in thylakoid membrane; evidence: PMID 20884803. Note: A member of a structurally related CCD (carotenoid cleavage dioxgenase) famlily, but with specficity for the 11,12-double bond of 9-cis-epoxycarotenoid. The 3-D structure, determined to 3.2 Å for the protein less its chloroplast targeting sequence, supports a mechanism where non-heme Fe(II) transfers an electron to O2, creating a superoxide O2- that cleaves the 11,12-double bond and inserts 2 oxygens. The structure indicates that the protein can dock on the thylakoids and thereby access its xanthophyll substrate.
2. 2-cis,4-trans-xanthoxin + NAD+ => (+)-cis-abscisic aldehyde + NADH + H+ (EC 1.1.1.288; 1.1.1.288-RXN)
   enzyme: xanthoxin dehydrogenase [Arabidopsis thaliana], encoded by ABA2 (AT1G52340); evidence: PMID 9159947, 12172025, 12417697. Note: The Arabidopsis thaliana ABA2 gene was initially studied through the biochemical characterization of several aba mutant alleles. The study of aba2-1 in particular reported a biosynthetic defect in the conversion of xanthoxin to abscisic acid (ABA). However, the authors of this study were not able to clearly define whether ABA2 was the only enzyme involved in the three-step catalytic conversion. In a later study, ABA2 was recombinantly expressed in E.coli where it was shown to catalyze the NAD-dependent conversion of xanthoxin to abscisic aldehyde. In the same study, ABA2 was shown to be consitutively expressed throughout the plant and to not be upregulated in response to osmotic stress.
3. (+)-cis-abscisic aldehyde + H2O + dioxygen => H+ + 2-cis-abscisate + hydrogen peroxide (EC 1.2.3.14; 1.2.3.14-RXN)
   enzyme: abscisic aldehyde oxidase [Arabidopsis thaliana], encoded by AAO3 (AT2G27150); evidence: PMID 10972874, 11050171. Note: The Arabidopsis AAO3 gene was expressed in Pichia pastoris. The homodimeric protein it encodes (AOδ) was shown to catalyze the oxidation of a variety of aldehyde into their acid form. Importantly, abscisic aldehyde was shown to be a substrate of the enzyme. This is in contrast with the other two aldehyde oxidases identified so far: aldehyde oxidase and aldehyde oxidase / indole-3-acetaldehyde oxidase.
   enzyme: abscisic-aldehyde oxidase [Zea mays], encoded by Zm00001d034385

Genes (8): NCED9, NCED3, Zm00001d033222, NCED2, NCED6, ABA2, AAO3, Zm00001d034385
